A compound

[Properties]
- Formula: C16H24O5
- Exact mass: 296.1624
- Mol weight: 296.36

The compound described above: Graphinone
KEGG compound C09674
Also called: Ovalicin

[Cross-references]
- CAS: 19683-98-8
- PubChem: 11864
- ChEBI: 5539
- KNApSAcK: C00003137
- J-GLOBAL: J77.229A
